An enzyme class
Reactions measured:
- H2O + Arabinogalactan <-> beta-D-Galactose + Arabinogalactan
- H2O + (1->3)-beta-D-Galactopyranans <-> D-Galactose + (1->3)-beta-D-Galactopyranans

EC 3.2.1.145, galactan 1,3-beta-galactosidase (SABIO-RK enzyme)
Other names: galactan 3-beta-D-galactosidase; galactan (1->3)-beta-D-galactosidase
Class: Hydrolases > Glycosidases > Hydrolysing O-glycosyl compounds